Type: protein
Organism: Homo sapiens

Targets:
1. [this protein] increases the expression of PITX3 by transcriptional regulation. PMID 20175877
2. [this protein] represses the expression of CSF1R by transcriptional regulation. PMID 15286807
3. [this protein] represses the expression of HIP1R by transcriptional regulation (indirect). PMID 23884370
4. [this protein] represses the expression of KLK3 by transcriptional regulation (indirect). PMID 18640093
5. [this protein] represses the expression of SEMA5B by transcriptional regulation. PMID 24023716

Regulator: FOXP1
Identifier: Q9H334
Protein name: Forkhead box protein P1